a 2-lysophosphatidyl-D-myo-inositol (Homo sapiens): relations recorded in HumanCyc
The pairs below are inferred automatically from reactions and complexes. Any citations are for those, not for the pair itself.

a 2-lysophosphatidyl-D-myo-inositol is produced from a 1-phosphatidyl-1D-myo-inositol.